MNXR162454: Phosphatidylinositol-3,4-Bisphosphate 4-Phosphatase

Reaction: 1-Phosphatidyl-1D-Myo-Inositol 5-Phosphate + phosphate = Phosphatidylinositol 4,5-bisphosphate (Homo sapiens) + H2O
Mass and charge balanced.
Compounds:
- 1-Phosphatidyl-1D-Myo-Inositol 5-Phosphate (MNXM1089002; biggM:CE5101), C11H15O16P2*2, charge -3, SMILES [*]C(=O)OC[C@H](COP(=O)([O-])O[C@H]1[C@H](O)[C@@H](OP(=O)([O-])[O-])[C@H](O)[C@@H](O)[C@H]1O)OC([*])=O
- phosphate (MNXM9; chebi:43474), HO4P, charge -2, SMILES [H]OP(=O)([O-])[O-]
- Phosphatidylinositol 4,5-bisphosphate (Homo sapiens) (MNXM1106035; biggM:pail45p_hs), C11H14O19P3*2, charge -5, SMILES [*]C(=O)OC[C@H](COP(=O)([O-])O[C@@H]1[C@H](O)[C@H](O)[C@@H](OP(=O)([O-])[O-])[C@H](OP(=O)([O-])[O-])[C@H]1O)OC([*])=O
- H2O (WATER; mnx:WATER), H2O, charge 0, SMILES [H]O[H]

The same reaction in each source database:
- BiGG RE1447M_1 (Phosphatidylinositol-3,4-Bisphosphate 4-Phosphatase): Phosphate + 1-Phosphatidyl-1D-Myo-Inositol 5-Phosphate = H2O H2O + Phosphatidylinositol 4,5-bisphosphate (Homo sapiens)
